BEST4
Organism: Homo sapiens
Identifier: Q8NFU0
Protein name: Bestrophin-4

Regulation collected from pathway and interaction resources:
E2F4 (Transcription factor E2F4) regulates transcription of BEST4 [HTRIdb; PMID 17531812]

Intercellular roles and location: cell surface, ion channel, plasma membrane, transmembrane, transporter